Pathway figure: Regulatory modes of alternative splicing events during flowering transition
Paper: Alternative RNA Splicing Expands the Developmental Plasticity of Flowering Transition. Young-Joon Park, et al. Front Plant Sci. 2019;10:606. PMC6517538, F2
Possible Homo sapiens genes, matched automatically to the figure's text: COP1, TNFSF14, MT-CYB

Caption: Regulatory modes of alternative splicing events during flowering transition. (A) Development and environmental regulation of alternative splicing. The alternative splicing patterns of the Arabidopsis FLM and the Brachypodium FT2 are modulated by temperature and plant aging signals, respectively, altering the molar ratios of alternatively spliced RNA isoforms. (B) Differential stability of the alternatively spliced protein isoforms of CO. While COα is targeted by the HOS1 and COP1 E3 ubiquitin ligases under red light and dark conditions, respectively, COβ is resistant to the ubiquitin-mediated degradation process. (C) Constitutive occurrence of alternative splicing in the autonomous flowering pathway. FCA is a central component of the autonomous flowering pathway. Its alternative splicing produces several transcript isoforms. It is currently unclear whether and how its alternative splicing is modulated by developmental cues or environmental stimuli.
